Caption: Proposed iisoA2E formation cascade. A, the proposed biosynthetic pathway by which iisoA2E, A2E, isoA2E, and A2-DHP-PE form in the retina. All-trans-retinal released from activated rhodopsin after photoisomerization of ground state 11-cis-retinal reacts with phosphatidylethanolamine (PE) in the disk membrane to produce the NRPE Schiff base that undergoes a [1,6]-proton tautomerization to generate PAE. After reaction with a second molecule of all-trans-retinal and 6π-aza-electrocyclization, dihydropyridinium A2PE is generated. This intermediate readily undergoes a 1,3-H shift and hydrogen atom elimination to give A2-DHP-PE or can eliminate two hydrogens to form A2PE. Hydrolysis of the A2PE phosphate ester yields A2E. Because the C13C14 double bond of all-trans-retinal is most prone to cis-isomerization, yielding 13-cis-retinal, this chromophore is considered to coexist with all-trans-retinal in vivo at low levels. All-trans-retinal reacts with PE to generate NRPE. After NRPE undergoes a [1,6]-proton tautomerization to PAE, the intermediate reacts with 13-cis-retinal (not all-trans-retinal). Following 6π-aza-electrocyclization, dihydropyridinium isoA2PE forms and undergoes facile auto-oxidation to isoA2PE. Ester hydrolysis removes phosphatidic acid from isoA2PE to produce isoA2E. As an alternative, after PAE reacts with 13-cis-retinal to form a 13-cis-iminium salt, the latter undergoes a hydrogen shift, C13C14 double bond cleavage, and 6π-aza-electrocyclization to generate an intermediate bearing a three-membered ring that readily opens. Following opening of the three-membered ring at the C14C15 single bond and shift of C13-H to C15, dihydropyridinium iisoA2PE is generated. Facile auto-oxidation of this intermediate with the loss of two hydrogen atoms gives rise to iisoA2PE, which is cleaved by hydrolysis of the phospholipid to release iisoA2E. A2E and isoA2E can be interconverted by light. B, proposed mechanism by which isoA2E is converted into iisoA2E by light. isoA2E undergoes C13C14 double bond cleavage and a shift of 6-H to C13 to produce an intermediate with a three-membered ring. Photochemical ring opening and intramolecular hydrogen shift occur in this intermediate, leading to formation of iisoA2E. PLD, phospholipase D.
Paper: Identification of a Novel Lipofuscin Pigment (iisoA2E) in Retina and Its Effects in the Retinal Pigment Epithelial Cells. Jie Li, et al. J Biol Chem. 2013 Dec 13;288(50):35671-35682. PMC3861619, F9
Pathway figure: Proposed iisoA2E formation cascade
